N-terminal-glycine (cpd36354) in ModelSEED biochemistry

formula C2H5NOR, charge 1; SMILES *C(=O)C[NH3+]

Synonyms: an N-terminal glycyl-[protein]

MetaCyc N-terminal-glycine

Formed in:
- H2O + L-methionyl-glycyl-Protein <=> L-Methionine + N-terminal-glycine (rxn48096)
Consumed in:
- Myristoyl-CoA + N-terminal-glycine <=> CoA + H+ + Myristoylated-Glycine-in-Proteins (rxn44075, EC 2.3.1.97)
- Acetyl-CoA + N-terminal-glycine <=> CoA + H+ + N-terminal-N-Ac-glycine (rxn48372)